SDCBP (Homo sapiens): relations recorded in Comparative Toxicogenomics Database
This database curates links between chemicals and genes. Its gene-to-gene pairs are inferred by rule, often only because both genes are linked to the same chemical, so the cited papers may not show a direct effect.

SDCBP has its expression controlled by FGF2 [PMID 37664457].
SDCBP has its state changed by AQP7 [PMID 11972053, 32406909]; AQP9 [PMID 11972053, 19341753, 32406909]; AS3MT [PMID 28537708, 32406909]; CTSL [PMID 23968587, 32406909]; GSTO1 [PMID 16930657, 32406909]; PNP [PMID 12928150, 19248796, 32406909]; SLCO1B1 [PMID 16479312, 32406909].
SDCBP is affected by (-)-demecolcine [PMID 23649840]; 17beta-estradiol [PMID 20823114]; 4,4'-sulfonyldiphenol [PMID 34186270]; 5-azacytidine [PMID 20823114]; Arsenic [PMID 32525701]; Arsenic Trioxide [PMID 20458559]; Bisphenol B [PMID 34186270]; FR900359 [PMID 37730182]; Lactic Acid [PMID 30851411]; N(alpha)-methyl-L-tryptophan [PMID 31054353]; Vincristine [PMID 23649840]; acrolein [PMID 32699268]; all-trans-retinoic acid [PMID 12875902, 33167477]; alpha-pinene [PMID 32699268]; aristolochic acid A [PMID 33212167]; arsenite(3-) [PMID 22959463, 32406909]; benzatropine [PMID 34122009]; benzo[a]pyrene [PMID 22228805, 22316170, 27901495]; bisphenol A [PMID 37567409]; bisphenol F [PMID 34186270]; bucladesine [PMID 20823114]; caffeine [PMID 35688186]; calcitriol [PMID 12875902]; cannabidiol [PMID 30096889]; cisplatin [PMID 27594783].
SDCBP is affected by clozapine [PMID 34122009, 36482696]; copper(II) sulfate [PMID 19549813]; coumarin [PMID 35688186]; cyclosporin A [PMID 25562108]; dexamethasone [PMID 16144937]; dicrotophos [PMID 28302478]; diuron [PMID 35967413]; ethyl methanesulfonate [PMID 23649840]; formaldehyde [PMID 23649840]; ivermectin [PMID 32959892]; medroxyprogesterone acetate [PMID 20823114]; methyl methanesulfonate [PMID 23649840]; ozone [PMID 32699268, 35430440]; phenobarbital [PMID 19159669]; polychlorobiphenyl [PMID 21334430]; potassium dichromate [PMID 23718831]; sarin [PMID 19522546]; sulforaphane [PMID 26833863]; sunitinib [PMID 31533062]; tamoxifen [PMID 14699072]; temozolomide [PMID 31758290]; trichostatin A [PMID 28542535]; uranium atom [PMID 15672453]; urethane [PMID 28818685]; valproic acid [PMID 17292431, 19101580, 20546886, 23179753, 25979313, 28001369].
SDCBP is affected by volatile organic compound [PMID 32699268].
SDCBP is in a complex with G3BP1.